MNXR192552: EX M00241

Reaction: 1,2-Diacylglycerol-VLDL-Pool (MNXM1108363) [side 1] = 1,2-Diacylglycerol-VLDL-Pool (MNXM1108363) [side 2]
Mass and charge balanced. Transport between compartments.
Compounds:
- 1,2-Diacylglycerol-VLDL-Pool (MNXM1108363; biggM:M00241), C5H6O5*2, charge 0, SMILES [*]C(=O)OC[C@H](CO)OC([*])=O

The same reaction in each source database:
- BiGG EX_M00241_e (EX M00241): 1,2-Diacylglycerol-VLDL-Pool [model boundary] = 1,2-Diacylglycerol-VLDL-Pool [extracellular]
